Caption: Pathways for synthesizing different bisphenols from ligninBisphenol P1 and P2 were synthesized through the α-condensation pathway as previously reported.9,11 Bisphenol P3 was synthesized based on the γ-condensation pathway that was revealed in this study
Paper: Manipulation of lignin condensation pathways to produce different bisphenols from biomass. Lizhen Huang, et al. Innovation (Camb). 2025 Oct 06;6(10). PMC12529615, F1
Pathway figure: Pathways for synthesizing different bisphenols from ligninBisphenol P1 and P2 were synthesized through the Alpha-condensation pathway as previously reported
